EC 2.3.2.24: (E3-independent) E2 ubiquitin-conjugating enzyme

Reaction catalysed:
- S-ubiquitinyl-[E1 ubiquitin-activating enzyme]-L-cysteine + [acceptor protein]-L-lysine = [E1 ubiquitin-activating enzyme]-L-cysteine + N(6)-monoubiquitinyl-[acceptor protein]-L-lysine
Other names: E3-independent ubiquitin-conjugating enzyme E2
Comments:
- The enzyme transfers a single ubiquitin directly from an ubiquitinated E1 ubiquitin-activating enzyme to itself, and on to a lysine residue of the acceptor protein without involvement of E3 ubiquitin transferases (cf. EC 2.3.2.26, EC 2.3.2.27).
- It forms a labile ubiquitin adduct in the presence of E1, ubiquitin, and Mg(2+)-ATP and catalyzes the conjugation of ubiquitin to protein substrates, independently of E3.
- This transfer has only been observed with small proteins.
- In vitro a transfer to small acceptors (e.g. L-lysine, N-acetyl-L-lysine methyl ester) has been observed.
Class: Transferases (EC 2.-.-.-) > Acyltransferases (EC 2.3.-.-) > Aminoacyltransferases (EC 2.3.2.-)
Pathways recorded on its proteins:
- Protein modification; protein ubiquitination (32)

Swiss-Prot proteins (34 in 10 organisms):
- Bos taurus (Bovine): UBE2D1 (Q2TA10), UBE2D2 (Q1RMX2), UBE2D3 (Q3ZCF7), UBE2C (Q32PA5), UBE2H (Q32LN1)
- Drosophila melanogaster (Fruit fly): vih (Q9VTY6)
- Homo sapiens (Human): BIRC6 (Q9NR09), UBE2D1 (P51668), UBE2D2 (P62837), UBE2D3 (P61077), UBE2E1 (P51965), CDC34 (P49427), UBE2C (O00762), UBE2H (P62256), UBE2O (Q9C0C9)
- Macaca fascicularis (Crab-eating macaque) (Cynomolgus monkey): UBE2D3 (Q4R5N4), UBE2C (Q4R9D1)
- Mus musculus (Mouse): Birc6 (O88738), Ube2d1 (P61080), Ube2d2 (P62838), Ube2d3 (P61079), Ube2e1 (P52482), Cdc34 (Q8CFI2), Ube2c (Q9D1C1), Ube2h (P62257), Ube2o (Q6ZPJ3)
- Pongo abelii (Sumatran orangutan) (Pongo pygmaeus abelii): UBE2D3 (Q5R4V7)
- Rattus norvegicus (Rat): Ube2d1 (D3ZDK2), Ube2d2 (P62839), Ube2d3 (P61078)
- Spisula solidissima (Atlantic surf-clam): UBE2C (Q95044)
- Sus scrofa (Pig): UBE2D2 (Q06AA9)
- Xenopus laevis (African clawed frog): ube2d2 (P62840), ube2c (P56616)
